Bsph1 (MGI:MGI:2685613)
GO-CAM causal activity model. Organism: Mus musculus.

Annotated activities:
- Bsph1 has heparin binding [direct assay: PMID 22539676]
- Bsph1 acts causally upstream of or within sperm capacitation [direct assay: PMID 22539676]
Other statements:
- Bsph1 (located in cell surface) [direct assay: PMID 22539676]